S-methyl-1-thioxylulose 5-phosphate methylthiotransferase
KEGG ortholog K01767
Symbol: cupin
EC: 2.8.4.6

[Reactions catalysed]
* S-Methyl-1-thio-D-xylulose 5-phosphate + Glutathione <=> 1-Deoxy-D-xylulose 5-phosphate + S-(Methylsulfanyl)glutathione (R12946)

[Pathways]
* Cysteine and methionine metabolism (map00270)
* Metabolic pathways (map01100)

[Functional classification]
* Enzymes > 2. Transferases > 2.8  Transferring sulfur-containing groups > 2.8.4  Transferring alkylthio groups > 2.8.4.6  S-methyl-1-thioxylulose 5-phosphate methylthiotransferase

[References]
* Erb TJ et al. A RubisCO-like protein links SAM metabolism with isoprenoid biosynthesis. Nat Chem Biol 8:926-32 (2012) PMID:23042035
